D-3-hydroxy-acyl-ACP(n+2) (cpd16151) in ModelSEED biochemistry

Formed in:
- NADPH + beta-keto-acyl-ACP(n+2) <=> NADP + D-3-hydroxy-acyl-ACP(n+2) (rxn11071)
Consumed in:
- D-3-hydroxy-acyl-ACP(n+2) <=> H2O + trans-Delta-enoyl-acyl-ACP(n+2) (rxn11083)